Candidate Homo sapiens genes, from OCR of the figure and alias matching: JAK1, TYK2, CGAS, JAK2, TNF, POR, IRF3

Caption: Potential predictive biomarker strategy for oncolytic virus therapeutic response. Shown are tumor cells with variable gene expression and interferon pathway signaling status at the time of initial diagnosis or pre-treatment biopsy. (A) Tumor cell with loss of function or low levels of JAK1, JAK2, and/or STING expression. In these tumors, oncolytic viruses may replicate more efficiently and induce widespread immunogenic cell death (oncolysis). (B) Tumor cells with intact JAK1, JAK2 and STING signaling will be resistant to DNA viral replication but are more sensitive to immune checkpoint blockade. These tumor cells will express higher levels of PD-L1 making them permissive to PD-1 blockade and potentially other checkpoint blockade, such as CTLA-4 (Created with Biorender).
Paper: Talimogene Laherparepvec: Moving From First-In-Class to Best-In-Class. Howard L. Kaufman, et al. Front Mol Biosci. 2022;9:834841. PMC8901478, F2
Pathway figure: Talimogene Laherparepvec: Moving From First-In-Class to Best-In-Class
